# HGSNAT
Organism: Homo sapiens
Identifier: Q68CP4
Protein name: Heparan-alpha-glucosaminide N-acetyltransferase

Regulation collected from pathway and interaction resources:
- FOXP3 (Forkhead box protein P3) regulates transcription of HGSNAT [HTRIdb; PMID 20554955]

Intercellular roles and location: intracellular, transmembrane